MNXR204851: reaction in the MetaNetX namespace

Reaction: fluvstatin-glucuronide [side 1] = fluvstatin-glucuronide [side 2]
Mass and charge balanced. Transport between compartments.
Compounds:
- fluvstatin-glucuronide (MNXM1582453; vmhM:fvsgluc), C30H32FNNaO10, charge -1, SMILES CC(C)N1C2=CC=CC=C2C(C2=CC=C(F)C=C2)=C1/C=C/C(O)CC(CC(=O)[O-])OC1OC(C(=O)[O-])C(O)C(O)C1O.[Na+]

The same reaction in each source database:
- VMH FVSGLUCt: fluvstatin-glucuronide [extracellular] => fluvstatin-glucuronide [cytosol]
- VMH FVSGLUCtex: fluvstatin-glucuronide [extracellular] => fluvstatin-glucuronide [periplasm]
